Etiocholanolone
Macaca fascicularis, Comparative Toxicogenomics Database, MeSH D005043

Interactions in context:
- UGT2B33 protein results in increased glucuronidation of Etiocholanolone (PMID 10579317)
